MNXR121039: soluble epoxide hydrolase

Reaction: propane-1,2-diol (MNXM1364595) = 1,2-epoxypropane (MNXM3416) + H2O (WATER)
Mass and charge balanced.
Compounds:
- propane-1,2-diol (MNXM1364595; chebi:16997), C3H8O2, charge 0, SMILES CC(O)CO
- 1,2-epoxypropane (MNXM3416; chebi:38685), C3H6O, charge 0, SMILES CC1CO1
- H2O (WATER; mnx:WATER), H2O, charge 0, SMILES [H]O[H]
EC numbers: 3.3.2.10 (soluble epoxide hydrolase)

The same reaction in each source database:
- MetaCyc RXN-17617: 1,2-epoxypropane + H2O => propane-1,2-diol
- Rhea 56584: 1,2-epoxypropane + H2O = propane-1,2-diol
- ModelSEED rxn43674: H2O + 12-EPOXYPROPANE = 1,2-Propanediol
